RHEA:33151: dihydrolipoyllysine-residue acetyltransferase

Enzyme classification: EC 2.3.1.12, dihydrolipoyllysine-residue acetyltransferase
Equation: (R)-dihydrolipoamide + acetyl-CoA = (R)-S(6)-acetyldihydrolipoamide + CoA
Participants:
- (R)-dihydrolipoamide: CHEBI:43711; formula C8H17NOS2, charge 0; SMILES NC(=O)CCCC[C@@H](S)CCS
- acetyl-CoA [acetyl-CoA(4−)]: CHEBI:57288; formula C23H34N7O17P3S, charge -4; SMILES CC(=O)SCCNC(=O)CCNC(=O)[C@H](O)C(C)(C)COP(=O)([O-])OP(=O)([O-])OC[C@H]1O[C@@H](n2cnc3c(N)ncnc32)[C@H](O)[C@@H]1OP(=O)([O-])[O-]
- (R)-S(6)-acetyldihydrolipoamide [(R)-S6-acetyldihydrolipoamide]: CHEBI:83096; formula C10H19NO2S2, charge 0; SMILES CC(=O)S[C@@H](CCS)CCCCC(N)=O
- CoA [coenzyme A(4−)]: CHEBI:57287; formula C21H32N7O16P3S, charge -4; SMILES CC(C)(COP(=O)([O-])OP(=O)([O-])OC[C@H]1O[C@@H](n2cnc3c(N)ncnc32)[C@H](O)[C@@H]1OP(=O)([O-])[O-])[C@@H](O)C(=O)NCCC(=O)NCCS
Reaction SMILES (left to right): NC(=O)CCCC[C@@H](S)CCS.CC(=O)SCCNC(=O)CCNC(=O)[C@H](O)C(C)(C)COP(=O)([O-])OP(=O)([O-])OC[C@H]1O[C@@H](N2C=NC3=C2N=CN=C3N)[C@H](O)[C@@H]1OP(=O)([O-])[O-]>>CC(=O)S[C@@H](CCS)CCCCC(N)=O.CC(C)(COP(=O)([O-])OP(=O)([O-])OC[C@H]1O[C@@H](N2C=NC3=C2N=CN=C3N)[C@H](O)[C@@H]1OP(=O)([O-])[O-])[C@@H](O)C(=O)NCCC(=O)NCCS
Status: approved, chemically balanced.
Cross-references: MetaCyc DIHYDLIPACETRANS-RXN
